Possible Homo sapiens genes, matched automatically to the figure's text: BAK1

Caption: Model of a PTI response pathway and nematode effector target points. NAMP recognition by PRRs (A), ROS production (B), calcium signaling (C), defense gene expression (D), phytohormone signaling (E)
Paper: Pattern‐triggered immunity against root‐knot nematode infection: A minireview. Kelly Goode, et al. Physiol Plant. 2022 Mar-Apr;174(2):e13680. PMC9322311, F2
Pathway figure: Pattern‐triggered immunity against root‐knot nematode infection: A minireview
